Text mining of the figure suggests these Homo sapiens genes: SMN1, CRYAB

Caption: Mechanistic model for HSPB5/client interactions along an aggregation pathway. A, the aggregation pathway of destabilized αLac as defined by DLS (based on Ref. ). Under nonstress conditions, HSPB5 interacts only with small (monomeric) early-lag-phase species in a highly transient manner. These interactions are sufficient to prolong the lag phase and onset of irreversible aggregates. B, in response to conditions associated with cellular stress (heat, acidosis, phosphorylation), polydisperse HSPB5 undergoes alterations in its oligomeric distribution and/or conformational state(s), signified by HSPB5**. The precise nature of the alterations depends on the perturbation, as both larger and smaller particle distributions are observed across the different HSPB5 mutants. Regardless, HSPB5** can interact with both early- and late-lag-phase species, in modes distinct from WT HSPB5, to further prolong the onset of rapid and irreversible aggregation.
Paper: HSPB5 engages multiple states of a destabilized client to enhance chaperone activity in a stress-dependent manner. Scott P. Delbecq, et al. J Biol Chem. 2019 Mar 1;294(9):3261-3270. PMC6398148, Figure 7
Pathway figure: Mechanistic model for HSPB5/client interactions along an aggregation pathway
